Pip5k1a, phosphatidylinositol-4-phosphate 5-kinase, type 1 alpha (Mus musculus)

Lipid-related gene in the LIPID MAPS Proteome Database (LMP000013). Gene ID 18720. UniProt P70182.

Synonyms: PI4P5K-I[a]; PIP5K1-alpha; PIP5KIalpha; Pipk5a
Map Location: 3 F2.1 3
Biophysicochemical Properties: Kinetic parameters: KM=26 uM for PtdIns(4)P {ECO:0000269 PubMed:9535851}; KM=33 uM for ATP {ECO:0000269 PubMed:9535851};
Catalytic Activity: ATP + 1-phosphatidyl-1D-myo-inositol 4- phosphate = ADP + 1-phosphatidyl-1D-myo-inositol 4,5-bisphosphate.
Disruption Phenotype: Survive to adulthood, but bred poorly and display reduced fertility. Failed to form any vessel occlusion after chemical-induced carotid injury. Platelets have defective aggregation. Bone marrow-derived macrophages are defective in actin polymerization during phagocytosis. PIP5K1A and PIP5K1C double mutant mice are embryonic lethal. {ECO:0000269 PubMed:18772378, ECO:0000269 PubMed:19153220, ECO:0000269 PubMed:20622009}.
Enzyme Regulation: Activated by phosphatidic acid. {ECO:0000269 PubMed:8798574, ECO:0000269 PubMed:9535851}.
Function: Catalyzes the phosphorylation of phosphatidylinositol 4- phosphate (PtdIns4P) to form phosphatidylinositol 4,5-bisphosphate (PtdIns(4,5)P2). PtdIns(4,5)P2 is involved in a variety of cellular processes and is the substrate to form phosphatidylinositol 3,4,5-trisphosphate (PtdIns(3,4,5)P3), another second messenger. The majority of PtdIns(4,5)P2 is thought to occur via type I phosphatidylinositol 4-phosphate 5-kinases given the abundance of PtdIns4P. Participates in a variety of cellular processes such as actin cytoskeleton organization, cell adhesion, migration and phagocytosis. Required for membrane ruffling formation, actin organization and focal adhesion formation during directional cell migration by controlling integrin-induced translocation of RAC1 to the plasma membrane. Together with PIP5K1C is required for phagocytosis, but they regulate different types of actin remodeling at sequential steps. Promotes particle ingestion by activating WAS that induces Arp2/3 dependent actin polymerization at the nascent phagocytic cup. Together with PIP5K1B is required after stimulation of G-protein coupled receptors for stable platelet adhesion. Plays a role during calcium-induced keratinocyte differentiation. Recruited to the plasma membrane by the E-cadherin/beta-catenin complex where it provides the substrate PtdIns(4,5)P2 for the production of PtdIns(3,4,5)P3, diacylglycerol and inositol 1,4,5-trisphosphate that mobilize internal calcium and drive keratinocyte differentiation. Together with PIP5K1C have a role during embryogenesis. Functions also in the nucleus where acts as an activator of TUT1 adenylyltransferase activity in nuclear speckles, thereby regulating mRNA polyadenylation of a select set of mRNAs. {ECO:0000269 PubMed:10679324, ECO:0000269 PubMed:18772378, ECO:0000269 PubMed:19153220, ECO:0000269 PubMed:20622009, ECO:0000269 PubMed:8798574}.
Similarity: Contains 1 PIPK domain. {ECO:0000255 PROSITE- ProRule:PRU00781}.
Subcellular Location: Cell membrane {ECO:0000269 PubMed:20622009}. Nucleus speckle {ECO:0000250}. Cytoplasm {ECO:0000269 PubMed:20622009}. Cell projection, ruffle {ECO:0000250}. Note=Colocalizes with RAC1 at actin-rich membrane ruffles. Localizes to nuclear speckles and associates with TUT1 to regulate polyadenylation of selected mRNAs. {ECO:0000250}.
Subunit: Interacts with RAC1. Interacts with TUT1 (By similarity). Forms a complex with CDH1/E-cadherin, CTNNB1/beta-catenin and CTNND1 at the plasma membrane upon calcium stimulation (By similarity). {ECO:0000250}.
Tissue Specificity: Highest expression in brain. Also detected in skeletal muscle, testis, brain and lung. {ECO:0000269 PubMed:20622009, ECO:0000269 PubMed:8798574}.
KEGG pathways: Endocytosis; Fc gamma R-mediated phagocytosis; Inositol phosphate metabolism; Inositol phosphate metabolism, PI=> PIP2 => Ins(1,4,5)P3 => Ins(1,3,4,5)P4; Metabolic pathways; Phosphatidylinositol signaling system; Regulation of actin cytoskeleton
BioCyc pathways: 3-phosphoinositide biosynthesis; D-myo-inositol (1,4,5)-trisphosphate biosynthesis; metabolism
Reactome pathways: Metabolism; Metabolism of lipids and lipoproteins; Phospholipid metabolism; PI Metabolism; Synthesis of PIPs at the plasma membrane
GO function: 1-phosphatidylinositol-4-phosphate 5-kinase activity (IDA); ATP binding (IEA)
GO process: actin cytoskeleton reorganization (ISS); activation of Rac GTPase activity (ISS); cell chemotaxis (ISS); fibroblast migration (IMP); focal adhesion assembly (ISS); phosphatidylinositol metabolic process (IDA); phosphatidylinositol phosphorylation (IDA); phospholipid biosynthetic process (IEA); protein targeting to plasma membrane (ISS); ruffle assembly (ISS)
GO component: cytoplasm (IEA); lamellipodium (IEA); mRNA cleavage and polyadenylation specificity factor complex (IEA); nuclear speck (ISS); nucleus (IDA); plasma membrane (ISS); ruffle membrane (IDA)
Domains: Phosphatidylinositol-4-phosphate 5-kinase; Phosphatidylinositol-4-phosphate 5-kinase, C-terminal; Phosphatidylinositol-4-phosphate 5-kinase, N-terminal domain; Phosphatidylinositol-4-phosphate 5-kinase, core; Phosphatidylinositol-4-phosphate 5-kinase, core, subgroup